OptFlux repository model iOD907: Histidine metabolism and Non enzymatic
Organism: Kluyveromyces lactis NRRL Y-1140
2 reactions.

1. R00270 C3 (2-Oxoglutarate+NH3=>4-Oxoglutaramate+H2O) (00540)
   C00026 2-Oxoglutarate + C00014 NH3 => C05572 4-Oxoglutaramate + C00001 H2O  (cytoplasmic)

2. R04283 C3 (4-Imidazolone-5-propanoate+3H2O<=>4-Oxoglutaramate+Formate+NH3+2H+) (01838)
   3 C00001 H2O + C03680 4-Imidazolone-5-propanoate <=> C05572 4-Oxoglutaramate + C00058 Formate + C00014 NH3 + 2 C00080 H+  (cytoplasmic)